NEMix: Single-cell Nested Effects Models for Probabilistic Pathway Stimulation
NEMix: Single-cell Nested Effects Models for Probabilistic Pathway Stimulation. Juliane Siebourg-Polster, et al. PLoS Comput Biol. 2015 Apr;11(4):e1004078. PMC4400057, F3

Best networks of the 5 top scoring siRNAs from the MAPK pathway for HRV infection for the different compared methods are displayed. (A) shows the known KEGG pathway. (B) is the inferred NEM and (C) the sc-NEM. (D) left shows the known network with the most likely attachment of the hidden variable Z (blue) and (E) is the inferred NEMix. For all networks their performance is summarized in . Subfigure (F) summarizes robustness of the MAPK network inference. For the inferred MAPK signaling networks on the HRV infection data, we assessed robustness of the accuracy for edge recovery. Box-plots display the result of 50 bootstrap samples for the three compared methods, on the 5 gene (n = 5) and 8 gene (n = 8) network.

Possible Homo sapiens genes, matched automatically to the figure's text: CACNA2D3, EGFR, PRKCG, PLA2G4A
